Rapid Antidepressant Actions of Scopolamine: Role of Medial Prefrontal Cortex and M1-subtype Muscarinic Acetylcholine Receptors
Rapid Antidepressant Actions of Scopolamine: Role of Medial Prefrontal Cortex and M1-subtype Muscarinic Acetylcholine Receptors. Andrea Navarria, et al. Neurobiol Dis. ;82:254-261. PMC4640941, F7

Scopolamine blockade of Ach-M1 receptors located on GABAergic interneurons results in disinhibition and a burst of glutamate transmission, activation of AMPA receptors, and depolarization of postsynaptic pyramidal neurons. This leads to activation of voltage dependent calcium channels (VDCC), which activates release of BDNF and the subsequent stimulation of TrkB receptors and the Akt-mTORC1 signaling pathway. This pathway controls the translation and synthesis of synaptic proteins, such as GluA1 and PSD95, that are required for the formation of new synapses that occur and are associated with the rapid antidepressant actions of scopolamine. Administration of rapamycin, a selective mTORC1 inhibitor, blocks the antidepressant actions scopolamine.
